Pathway figure: A pathway for cytoskeletal polarization mediated by Cdc42p in yeast
Paper: Novel Cdc42-binding proteins Gic1 and Gic2 control cell polarity in yeast. Jeffrey L. Brown, et al. Genes Dev. 1997 Nov 15;11(22):2972-2982. PMC316694, F9
Automatic matches of the figure's words to Homo sapiens gene names (unchecked): ACTG2, ACTB, ACTC1, RHOD, ACTA2, ACTG1, STK24, ACTA1, CDC42

Caption: A pathway for cytoskeletal polarization mediated by Cdc42p in yeast. Cell cycle progression or extracellular signals lead to the conversion of GDP to GTP on Cdc42p, possibly by activation of the exchange factor Cdc24p. GTP–Cdc42p then binds and thereby localizes the effectors Gic1p and Gic2p to sites of polarized growth, which in turn contribute to polarization of the actin cytoskeleton. Cdc42p might exert some of its effects on the cytoskeleton not only through Gic1p and Gic2p but also through other targets including Bni1p, Ste20p, and Cla4p. Bni1p is known to interact also with other members of the Rho-GTPase family.
